# References for The Presenilin ER Ca2+ Leak Channel (Presenilin) Family (TC 1.A.54)

Annaert, W. and B. De Strooper. (2002). A cell biological perspective on Alzheimer's disease. Annu. Rev. Cell Dev. Biol. 18: 25-51.
Bezprozvanny, I. (2012). Presenilins: a novel link between intracellular calcium signaling and lysosomal function? J. Cell Biol. 198: 7-10.
Cheung, K.H., D. Shineman, M. Müller, C. Cárdenas, L. Mei, J. Yang, T. Tomita, T. Iwatsubo, V.M. Lee, and J.K. Foskett. (2008). Mechanism of Ca2+ disruption in Alzheimer's disease by presenilin regulation of InsP3 receptor channel gating. Neuron. 58: 871-883.
Cipolat, S., T. Rudka, D. Hartmann, V. Costa, L. Serneels, K. Craessaerts, K. Metzger, C. Frezza, W. Annaert, L. D'Adamio, C. Derks, T. Dejaegere, L. Pellegrini, R. D'Hooge, L. Scorrano, and B. De Strooper. (2006). Mitochondrial rhomboid PARL regulates cytochrome c release during apoptosis via OPA1-dependent cristae remodeling. Cell 126: 163-175.
Coen, K., R.S. Flannagan, S. Baron, L.R. Carraro-Lacroix, D. Wang, W. Vermeire, C. Michiels, S. Munck, V. Baert, S. Sugita, F. Wuytack, P.R. Hiesinger, S. Grinstein, and W. Annaert. (2012). Lysosomal calcium homeostasis defects, not proton pump defects, cause endo-lysosomal dysfunction in PSEN-deficient cells. J. Cell Biol. 198: 23-35.
Dehury, B., N. Tang, and K.P. Kepp. (2019). Insights into membrane-bound presenilin 2 from all-atom molecular dynamics simulations. J Biomol Struct Dyn 1-27. [Epub: Ahead of Print]
Eckert, G.P. and W.E. Müller. (2009). Presenilin 1 modifies lipid raft composition of neuronal membranes. Biochem. Biophys. Res. Commun. 382: 673-677.
Hu, J., Y. Xue, S. Lee, and Y. Ha. (2011). The crystal structure of GXGD membrane protease FlaK. Nature 475: 528-531.
Jules, F., E. Sauvageau, K. Dumaresq-Doiron, J. Mazzaferri, M. Haug-Kröper, R. Fluhrer, S. Costantino, and S. Lefrancois. (2017). CLN5 is cleaved by members of the SPP/SPPL family to produce a mature soluble protein. Exp Cell Res 357: 40-50.
Kim, J. and R. Schekman. (2004). The ins and outs of presenilin 1 membrane topology. Proc. Natl. Acad. Sci. USA 101: 905-906.
Kuo, I.Y., J. Hu, Y. Ha, and B.E. Ehrlich. (2015). Presenilin-like GxGD membrane proteases have dual roles as proteolytic enzymes and ion channels. J. Biol. Chem. 290: 6419-6427.
Laudon, H., E.M. Hansson, K. Melen, A. Bergman, M.R. Farmery, B. Winblad, U. Lendahl, G. von Heijne, and J. Naslund. (2005). A nine-transmembrane domain topology for presenilin 1. J. Biol. Chem. 280: 35352-35360.
Li, X., S. Dang, C. Yan, X. Gong, J. Wang, and Y. Shi. (2013). Structure of a presenilin family intramembrane aspartate protease. Nature 493: 56-61.
Mentrup, T., F. Cabrera-Cabrera, R. Fluhrer, and B. Schröder. (2020). Physiological functions of SPP/SPPL intramembrane proteases. Cell Mol Life Sci 77: 2959-2979.
Moliaka, Y.K., A. Grigorenko, D. Madera, and E.I. Rogaev. (2004). Impas 1 possesses endoproteolytic activity against multipass membrane protein substrate cleaving the presenilin 1 holoprotein. FEBS Lett. 557: 185-192.
Naing, S.H., S. Kalyoncu, D.M. Smalley, H. Kim, X. Tao, J.B. George, A.P. Jonke, R.C. Oliver, V.S. Urban, M.P. Torres, and R.L. Lieberman. (2018). Both positional and chemical variables control proteolytic cleavage of a presenilin ortholog. J. Biol. Chem. 293: 4653-4663.
Nelson, O., C. Supnet, A. Tolia, K. Horré, B. De Strooper, and I. Bezprozvanny. (2011). Mutagenesis mapping of the presenilin 1 calcium leak conductance pore. J. Biol. Chem. 286: 22339-22347.
Romero-Molina, C., F. Garretti, S.J. Andrews, E. Marcora, and A.M. Goate. (2022). Microglial efferocytosis: Diving into the Alzheimer''s disease gene pool. Neuron. 110: 3513-3533.
Sato, C., Y. Morohashi, T. Tomita, and T. Iwatsubo. (2006). Structure of the catalytic pore of γ-secretase probed by the accessibility of substituted cysteines. J. Neurosci. 26: 12081-12088.
Schmidt, F.C., K. Fitz, L.P. Feilen, M. Okochi, H. Steiner, and D. Langosch. (2023). Different transmembrane domains determine the specificity and efficiency of the cleavage activity of the γ-secretase subunit presenilin. J. Biol. Chem. 299: 104626. [Epub: Ahead of Print]
Smeijers, A.F., K. Pieterse, A.J. Markvoort, and P.A. Hilbers. (2006). Coarse-grained transmembrane proteins: hydrophobic matching, aggregation, and their effect on fusion. J Phys Chem B 110: 13614-13623.
Smith, I.F., K.N. Green, and F.M. LaFerla. ((2005)). Calcium dysregulation in Alzheimer's disease: recent advances gained from genetically modified animals. Cell Calcium 38: 427-437.
Spasic, D., A. Tolia, K. Dillen, V. Baert, B. De Strooper, S. Vrijens, and W. Annaert. (2006). Presenilin-1 maintains a nine-transmembrane topology throughout the secretory pathway. J. Biol. Chem. 281: 26569-26577.
Takagi, S., A. Tominaga, C. Sato, T. Tomita, and T. Iwatsubo. (2010). Participation of transmembrane domain 1 of presenilin 1 in the catalytic pore structure of the γ-secretase. J. Neurosci. 30: 15943-15950.
Tandon, A. and P. Fraser. (2002). The presenilins. Genome Biol. 3: (E-pub).
Tu, H., O. Nelson, A. Bezprozvanny, Z. Wang, S.F. Lee, Y.H. Hao, L. Serneels, B. De Strooper, G. Yu, and I. Bezprozvanny. (2006). Presenilins form ER Ca2+ leak channels, a function disrupted by familial Alzheimer's disease-linked mutations. Cell 126: 981-993.
Wolfe, M.S. and R. Kopan. (2004). Intramembrane proteolysis: theme and variations. Science 305: 1119-1123.